Regulon: H16_B1468 regulon
Organism: Ralstonia eutropha H16
Source: RegPrecise 3
Regulator type: Transcription factor
Size: 7 genes in 3 operons
Method: comparative genomics reconstruction; positions are relative to the first gene's start codon
Regulator family: GntR/MocR
Regulator locus tag: H16_B1468
Regulog: H16_B1468 - Ralstonia

Regulated operons:
Operon cydA-cydB
  Site: AACTGAGCTTGAACG-(10)-AACTGTATCCCTAGC at -283 (score 6.4)
  cydA (H16_B1461): Cytochrome bd ubiquinol oxidase, subunit I
  cydB (H16_B1462): Cytochrome bd ubiquinol oxidase, subunit II
Operon moaA
  Site: AACTGTTCTGCTTCC-(10)-ATTTGTACGCCTGCC at -70 (score 7.1)
  moaA (H16_B1466): molybdopterin biosynthesis protein
Operon fdhA2-fdhD2-moeA3-h16_B1468
  Site: AACTGTGCTCCCCGG-(10)-CTTTGTATGTACCCG at -146 (score 6.6)
  fdhA2 (H16_B1471): Putative formate dehydrogenase oxidoreductase protein
  fdhD2 (H16_B1470): formate dehydrogenase family accessory protein FdhD
  moeA3 (H16_B1469): Molybdopterin biosynthesis protein MoeA
  h16_B1468 (H16_B1468): Transcriptional regulator, GntR family
